Pathway: polypeptide chain elongation
Organism: Haemophilus influenzae (strain PittGG)

Class: Protein biosynthesis

Member: Elongation factor P, gene efp (CGSHiGG_04435), UniProt A5UGE0
  Location: Cytoplasm
  Function: Involved in peptide bond synthesis. Alleviates ribosome stalling that occurs when 3 or more consecutive Pro residues or the sequence PPG is present in a protein, possibly by augmenting the peptidyl transferase activity of the ribosome. Modification of Lys-34 is required for alleviation.
  Evidence for the pathway: by sequence model
